# gpd1c, glycerol-3-phosphate dehydrogenase 1c (Danio rerio)

Lipid-related gene in the LIPID MAPS Proteome Database (LMP011768). Gene ID 406615. UniProt Q7T3H5.

Synonyms: gpd1; zgc:63859; wu:fc30a07
Catalytic Activity: sn-glycerol 3-phosphate + NAD(+) = glycerone phosphate + NADH.
Similarity: Belongs to the NAD-dependent glycerol-3-phosphate dehydrogenase family.
GO function: glycerol-3-phosphate dehydrogenase [NAD+] activity (IEA); NAD binding (IEA)
GO process: carbohydrate metabolic process (IEA); glycerol-3-phosphate catabolic process (IEA)
GO component: glycerol-3-phosphate dehydrogenase complex (IEA)
Domains: 6-phosphogluconate dehydrogenase, C-terminal-like; Dehydrogenase, multihelical; Glycerol-3-phosphate dehydrogenase, NAD-dependent; Glycerol-3-phosphate dehydrogenase, NAD-dependent, C-terminal; Glycerol-3-phosphate dehydrogenase, NAD-dependent, N-terminal; Glycerol-3-phosphate dehydrogenase, NAD-dependent, eukaryotic; NAD(P)-binding domain